Escherichia coli str. B substr. BL21(DE3) (BioModels MODEL2408040002): Pentose and glucuronate interconversions
Organism: Escherichia coli
19 reactions and 21 genes.
The model assigns no subsystems; reactions are grouped by the KEGG pathway of their KEGG reaction, so a group may be only a fragment of its pathway.

- D-Ribulose 5-phosphate ⇌ D-Xylulose 5-phosphate in the cytosol. Ribulose 5-phosphate 3-epimerase (EC 5.1.3.1), encoded by rpe.
- L-Ribulose 5-phosphate ⇌ D-Xylulose 5-phosphate in the cytosol. L-ribulose-phosphate 4-epimerase (EC 5.1.3.4), encoded by ulaF or araD or sgbE.
- D-Mannonate → 2-Dehydro-3-deoxy-D-gluconate + H2O in the cytosol. D-mannonate hydrolyase (EC 4.2.1.8), encoded by uxuA.
- D-Altronate → 2-Dehydro-3-deoxy-D-gluconate + H2O in the cytosol. Altronate hydrolase (EC 4.2.1.7), encoded by uxaA.
- D-Glucuronate ⇌ D-Fructuronate in the cytosol. Glucuronate isomerase (D-glucuronate) (EC 5.3.1.12), encoded by uxaC.
- D-Mannonate + NAD+ ⇌ D-Fructuronate + H+ + NADH in the cytosol. Mannonate oxidoreductase (EC 1.1.1.57), encoded by uxuB.
- ATP + L-Ribulose → ADP + H+ + L-Ribulose 5-phosphate in the cytosol. L-ribulokinase (L-ribulose) (EC 2.7.1.16), encoded by araB.
- D-Xylose ⇌ D-Xylulose in the cytosol. Xylose isomerase (EC 5.3.1.5), encoded by xylA.
- ATP + D-Xylulose → ADP + H+ + D-Xylulose 5-phosphate in the cytosol. Xylulokinase (EC 2.7.1.17), encoded by araB or xylB.
- D-Altronate + NAD+ ⇌ H+ + NADH + D-Tagaturonate in the cytosol. Tagaturonate reductase (EC 1.1.1.58), encoded by uxaB.
- D-Galacturonate ⇌ D-Tagaturonate in the cytosol. Glucuronate isomerase (D-galacturonate) (EC 5.3.1.12), encoded by uxaC.
- 2,3-Dioxo-L-gulonate + H+ + NADH → 3-Dehydro-L-gulonate + NAD+ in the cytosol. 2,3 dioxo-L-gulonate reductase (EC 1.1.1.130), encoded by yiaK.
- 3-Dehydro-L-gulonate + ATP → 3-keto-L-gulonate-6-phosphate + ADP + H+ in the cytosol. 3-keto-L-gulonate kinase (EC 2.7.1.53), encoded by lyxK.
- 3-keto-L-gulonate-6-phosphate + H+ → CO2 + L-Xylulose 5-phosphate in the cytosol. 3-keto-L-gulonate 6-phosphate decarboxylase (EC 4.1.1.85), encoded by ulaD or sgbH.
- L-Xylulose 5-phosphate → L-Ribulose 5-phosphate in the cytosol. L-xylulose 5-phosphate 3-epimerase (EC 5.-.-.-, 5.1.3.22), encoded by ulaE or sgbU.
- D-Glucose 1-phosphate + H+ + UTP → Diphosphate + UDPglucose in the cytosol. UTP-glucose-1-phosphate uridylyltransferase (irreversible) (EC 2.7.7.64, 2.7.7.9), encoded by galU.
- H2O + 2 NAD+ + UDPglucose → 3 H+ + 2 NADH + UDP-D-glucuronate in the cytosol. UDPglucose 6-dehydrogenase (EC 1.1.1.22), encoded by ugd.
- L-Lyxose → L-Xylulose in the cytosol. Lyxose isomerase (EC 5.3.1.-), encoded by rhaA.
- ATP + L-Xylulose → ADP + H+ + L-Xylulose 5-phosphate in the cytosol. L-xylulokinase (EC 2.7.1.53), encoded by araB or lyxK.